Organism: Salmonella paratyphi C (strain RKS4594)

Regulator: HTH-type transcriptional repressor PurR, gene purR (SPC_2301), UniProt C0Q5V2
  Function: Is the main repressor of the genes involved in the de novo synthesis of purine nucleotides, regulating purB, purC, purEK, purF, purHD, purL, purMN and guaBA expression. PurR is allosterically activated to bind its cognate DNA by binding the purine corepressors, hypoxanthine or guanine, thereby effecting transcription repression.

Pathway: purine nucleotide biosynthesis (purine metabolism) in Salmonella paratyphi C (strain RKS4594).
